Organism: Pseudoalteromonas translucida (strain TAC 125)

Member: Glycerol-3-phosphate dehydrogenase [NAD(P)+], gene gpsA (PSHAa0370), UniProt Q3IIE0, EC 1.1.1.94
  dihydroxyacetone phosphate + NADH + H(+) => sn-glycerol 3-phosphate + NAD(+) [RHEA:11092]
  dihydroxyacetone phosphate + NADPH + H(+) => sn-glycerol 3-phosphate + NADP(+) [RHEA:11096]
  Location: Cytoplasm
  Function: Catalyzes the reduction of the glycolytic intermediate dihydroxyacetone phosphate (DHAP) to sn-glycerol 3-phosphate (G3P), the key precursor for phospholipid synthesis.
  Evidence for the pathway: by sequence model

Pathway: glycerophospholipid metabolism (membrane lipid metabolism) in Pseudoalteromonas translucida (strain TAC 125).
